# Pou3f2 (POU domain, class 3, transcription factor 2)

Organism: Mus musculus
Source: PhosphoSitePlus regulatory sites

Modified sites with a known effect (2):
- T361 phosphorylation: GRKRKKRtSIEVSVK | domain Homeodomain | process: cell cycle regulation; cell motility, induced; transcription, induced | note: mutation of this site inhibits PAX3 transcription, but not MITF-M transcription | PMID 22290434
- S362 phosphorylation: RKRKKRTsIEVSVKG | domain Homeodomain | function: molecular association, regulation | process: cell cycle regulation; cell motility, induced; transcription, induced; transcription, inhibited | other binding: DNA (disrupted) | PMID 22290434; 34168041

Protein type: DNA-binding; Motility/polarity/chemotaxis; Transcription factor
UniProt: P31360
